MELAS syndrome
Organism: Homo sapiens
Source: UniProt keyword, keyword

Members (4):
- MT-ND1, MT-ND4, MT-ND5, MT-ND6